# Systemic autoinflammatory disease with vasculitis
KEGG disease H02672
Category: Immune system disease

Systemic autoinflammatory disease with vasculitis (SAIDV) is a severe perinatal-onset, systemic inflammation. It has been reported that gain-of-function mutations in LYN associated with this disease. LYN is a member of the Src family of protein tyrosine kinases, and plays an important role in the regulation of innate and adaptive immune responses.

Genes:
- LYN (LYN proto-oncogene, Src family tyrosine kinase)

Classification:
- Human diseases in ICD-11 classification > 04 Diseases of the immune system > Autoinflammatory disorders > 4A60  Monogenic autoinflammatory syndromes

Cross-references:
- ICD-11: 4A60.Y
- OMIM: 620376

References:
- Louvrier C et al. De Novo Gain-Of-Function Variations in LYN Associated With an Early-Onset Systemic Autoinflammatory Disorder. Arthritis Rheumatol 75:468-474 (2023) doi:10.1002/art.42354
- de Jesus AA et al. Constitutively active Lyn kinase causes a cutaneous small vessel vasculitis and liver fibrosis syndrome. Nat Commun 14:1502 (2023) doi:10.1038/s41467-023-36941-y
